MetaCyc pathway: superpathway of acetyl-CoA biosynthesis

4 reactions in ModelSEED biochemistry, ordered through shared intermediates.

1. rxn00257 | acetyl-CoA:oxaloacetate C-acetyltransferase [(pro-S)-carboxymethyl-forming, ADP-phosphorylating] | ATP + CoA + Citrate <=> ADP + Phosphate + Acetyl-CoA + Oxaloacetate | EC 2.3.3.8; dG'0 -0.1 +/- 0.0 kcal/mol (openTECR)
2. rxn25978 | dihydrolipoyl acetyltransferase | Acetyl-CoA + Pyruvate-dehydrogenase-dihydrolipoate <=> CoA + Pyruvate-dehydrogenase-acetylDHlipoyl | EC 2.3.1.12
3. rxn25977 | RXN0-1132.c | NAD + Pyruvate-dehydrogenase-dihydrolipoate <=> NADH + H+ + Pyruvate-dehydrogenase-lipoate | EC 1.8.1.4
4. rxn25979 | pyruvate:[dihydrolipoyllysine-residue acetyltransferase]-lipoyllysine 2-oxidoreductase (decarboxylating, acceptor-acetylating) | Pyruvate + H+ + Pyruvate-dehydrogenase-lipoate <=> CO2 + Pyruvate-dehydrogenase-acetylDHlipoyl | EC 1.2.4.1

Classes: Acetyl-CoA Biosynthesis; Generation of Precursor Metabolite and Energy; Degradation/Utilization/Assimilation

Contains: acetyl-CoA biosynthesis III (from citrate); pyruvate decarboxylation to acetyl CoA